Spaca1 (MGI:MGI:1914902)
Organism: Mus musculus
Type: Gene Ontology causal activity model

Annotated activities:
- Spaca1 acts causally upstream of or within spermatogenesis [mutant phenotype: PMID 22949614]
- Spaca1 acts causally upstream of or within acrosome assembly (occurs in sperm) [mutant phenotype: PMID 22949614]
Other statements:
- Spaca1 (located in acrosomal membrane (part of sperm)) [direct assay: PMID 22949614]
- Spaca1 (located in acrosomal vesicle) [direct assay: PMID 29065458]